Published model iCB925: Glutamate metabolism;Nitrogen metabolism;Arginine and proline metabolism
Organism: an organism that the file does not name
1 reaction and 1 gene.
The model file names no subsystems; reactions are grouped by the subsystem or pathway that their identifiers have in BiGG, VMH, KEGG or MetaCyc, so a group may be only a fragment of its pathway.

reaction | equation | compartment | EC | gene rule | PMID
GDH: Glutamate dehydrogenase | ptp → 25diamoxpyrm | cytoplasm | 1.4.1.2, 1.4.1.3, 1.4.1.4 | Cbei_2540 | -